Organism: Vibrionales
Source: RegPrecise 3
Regulator type: Transcription factor
Regulation mode: repressor
Genomes: Vibrio cholerae O1 biovar eltor str. N16961 (5 genes); Vibrio salmonicida LFI1238 (3 genes); Vibrio shilonii AK1 (2 genes); Vibrio harveyi ATCC BAA-1116 (6 genes)
Most common sites: AAATGGGTACGCATTCATTT, AAATGAATGCGTACCCATTT, TGATGACTACGTAACTATTT, AAATGGGTACGCACCCATTT, TTATGCATACGTACCAATTT, TTATGACTACGTACCTATTT

Regulated gene orthologs, most conserved first:
- VCA0673 (Transcriptional regulator, LacI family): 4 of 4 genomes (VCA0673, VSAL_I2465, VSAK1_07064, VIBHAR_04812)
- VCA0671 (hypothetical protein): 3 of 4 genomes (VCA0671, VSAL_I2464, VIBHAR_04814)
- sds (L-serine dehydratase (EC 4.3.1.17)): 2 of 4 genomes (VCA0666, VIBHAR_04817)

Regulog: VCA0673 - Vibrionales
Regulator family: LacI
